# Probable anaerobic dimethyl sulfoxide reductase chain ynfG (ynfG, b1589, UniProt P0AAJ1); also called DMSO reductase iron-sulfur subunit ynfG

Organism: Escherichia coli K-12 MG1655
General function: Involved in electron carrier activity
Specific function: Electron transfer subunit of the terminal reductase during anaerobic growth on various sulfoxide and N-oxide compounds

## Reactions
Dimethyl sulfoxide + Menaquinol 8 => Dimethyl sulfide + Water + Menaquinone 8
Menaquinol 8 + Selenocystathionine => Water + Menaquinone 8 + Selenite

## Metabolites
Dimethyl sulfide; Dimethyl sulfoxide; Hydrogen ion; Menaquinol 8; Selenite; Selenocystathionine; Trimethylamine; Trimethylamine N-Oxide; Water

## Gene Ontology
Function: binding; electron carrier activity; iron-sulfur cluster binding; metal cluster binding

## References
PMID 9097039, PMID 9278503, PMID 16738553